SynGO synapse annotation of Ptprt
Organism: Rattus norvegicus
Type: Gene Ontology causal activity model
Rationale: PTPRT was enriched in postsynaptic density fractions. PTPRT co-localized to neuronal synapses stained with synaptophysin and PSD-95. PTPRT co-localized to excitatory synapses with PSD-95 and vGLUT or to inhibitory synapses with gephyrin and vGAT.. Experimental description: Figure legend Figure 1E. Distribution pattern of PTPRT in biochemical rat brain fractions. Materials and methods Cell culture and transfection Primary hippocampal neuronal cultures were as described earlier (Lee et al, 2003) Neuron Culture, Transfection, and Immunostaining-Primary hippocampal neuronal cultures were prepared from rat embryonic brain (embryonic day 18)
Gene products: Ptprt

Annotated activities:
1. activity of Ptprt [PMID 19816407]
   occurs in: postsynaptic density membrane (part of glutamatergic synapse (part of hippocampal formation)) [PMID 19816407]